MNXR181624: alcohol dehydrogenase [NAD(P)+]

Reaction: (2E)-geranial + NADPH = (+)-trans-verbenol + NADP(+)
Not balanced or not checked.
Compounds:
- (2E)-geranial (MNXM1368412; chebi:16980), C10H16O, charge 0, SMILES CC(C)=CCC/C(C)=C/C=O
- NADPH (MNXM738702; chebi:57783), C21H26N7O17P3, charge -4, SMILES NC(=O)C1=CN([C@@H]2O[C@H](COP(=O)([O-])OP(=O)([O-])OC[C@H]3O[C@@H](N4C=NC5=C4N=CN=C5N)[C@H](OP(=O)([O-])[O-])[C@@H]3O)[C@@H](O)[C@H]2O)C=CC1
- (+)-trans-verbenol (MNXM30173; metacycM:CPD-8833), C10H16O, charge 0, SMILES CC1=C[C@H](O)[C@@H]2C[C@H]1C2(C)C
- NADP(+) (MNXM5; chebi:58349), C21H25N7O17P3, charge -3, SMILES NC(=O)C1=CC=C[N+]([C@@H]2O[C@H](COP(=O)([O-])OP(=O)([O-])OC[C@H]3O[C@@H](N4C=NC5=C4N=CN=C5N)[C@H](OP(=O)([O-])[O-])[C@@H]3O)[C@@H](O)[C@H]2O)=C1
EC numbers: 1.1.1.71 (alcohol dehydrogenase [NAD(P)(+)])

The same reaction in each source database:
- ModelSEED rxn36298 (alcohol dehydrogenase [NAD(P)+]; ALCOHOL-DEHYDROGENASE-NADP+-RXN.c.metaexp.CPD-8833_GERANIAL_NADP_NADPH; alcohol dehydrogenase [NAD(P)]; alcohol:NAD(P)+ oxidoreductase; aldehyde reductase (NADPH/NADH); retinal reductase): NADP + H+ + (+)-trans-verbenol = NADPH + Geranial
